Candidate Homo sapiens genes, from OCR of the figure and alias matching: ADO, EIF5A, DHPS, DOHH
Candidate Mus musculus genes, from OCR of the figure and alias matching: Ado, Rf, Eif5a, Dhps, Dohh, oh

Caption: Hypusine modification and role of eIF5A in translation. a Polyamine pathway leads to spermidine synthesis which is in turn used by deoxyhypusine synthase (DHPS) and deoxyhypusine hydroxylase (DOHH) to modify Lys50 of eIF5A in hypusine residue. ODC ornithine decarboxylase, SpdS spermidine synthase, SpmS spermine synthase, AdoMetDC adenosylmethionine decarboxylase, MTA 5′-deoxy-5′-(methylthio)adenosine. b Various roles of eIF5A in protein synthesis. At the initiation step, suppression of ribosomal pausing by eIF5A is necessary to maintain the fidelity of start codon selection. Suppression of ribosomal pausing by eIF5A maintains efficient scanning and translation initiation at the appropriate site (right). In the absence of eIF5A paused ribosomes impede scanning, increases dwell time and initiation at upstream leading to non-optimal start codons (left). eIF5A is crucial in elongation step of protein containing polyproline motifs by preserving from ribosome stalling. Finally, eIF5A participates to translation termination at STOP codon by promoting peptidyl hydrolysis due to release factor activity (RF)
Paper: The eukaryotic initiation factor 5A (eIF5A1), the molecule, mechanisms and recent insights into the pathophysiological roles. Michel Tauc, et al. Cell Biosci. 2021;11:219. PMC8705083, F1
Pathway figure: Eukaryotic initiation factor 5A (eIF5A1), the molecule, mechanisms and recent insights into the pathophysiological roles
